Enzyme: lysostaphin
EC 3.4.24.75
Class: Hydrolases > Acting on peptide bonds (peptidases) > Metalloendopeptidases
Also called: glycyl-glycine endopeptidase

Reaction:
- Hydrolysis of the -Gly!Gly- bond in the pentaglycine inter-peptide link joining staphylococcal cell wall peptidoglycans

Comment:
- A zinc-dependent, 25-kDa endopeptidase from Staphylococcus simulans. Lyses cells of S. aureus, in particular, by its action on the cross-bridges of the cell wall. Type example of peptidase family M23.

Orthologs:
- lysostaphin (lytM, K08259)

History:
- EC 3.4.24.75 created 1997

References:
- Recsei PA et al. Cloning, sequence, and expression of the lysostaphin gene from Staphylococcus simulans. Proc Natl Acad Sci U S A 84:1127-31 (1987) PMID:3547405
- Baba T and Schneewind O. Target cell specificity of a bacteriocin molecule: a C-terminal signal directs lysostaphin to the cell wall of Staphylococcus aureus. EMBO J 15:4789-97 (1996) PMID:8890152
- Thumm G and Gotz F. Studies on prolysostaphin processing and characterization of the lysostaphin immunity factor (Lif) of Staphylococcus simulans biovar staphylolyticus. Mol Microbiol 23:1251-65 (1997) PMID:9106216
